MNXR169584: reaction in the MetaNetX namespace

Reaction: (5Z,8Z,11Z,14Z)-eicosatetraenoate + 2 O2 = (8S,15S)-dihydroperoxy-(5Z,9E,11Z,13E)-eicosatetraenoate
Mass and charge balanced.

The same reaction in each source database:
- Rhea 50924: (5Z,8Z,11Z,14Z)-eicosatetraenoate + 2 O2 = (8S,15S)-dihydroperoxy-(5Z,9E,11Z,13E)-eicosatetraenoate
